EC 4.1.1.37: uroporphyrinogen decarboxylase (part 1 of 2)

Other names: uroporphyrinogen-III carboxy-lyase; uroporphyrinogen III decarboxylase
Class: Lyases (EC 4.-.-.-) > Carbon-carbon lyases (EC 4.1.-.-) > Carboxy-lyases (EC 4.1.1.-)
Reaction catalysed:
- uroporphyrinogen III + 4 H(+) = coproporphyrinogen III + 4 CO2
Rhea reactions: uroporphyrinogen III + 4 H(+) = coproporphyrinogen III + 4 CO2 (RHEA:19865)
Comments:
- Acts on a number of porphyrinogens.
Pathways recorded on its proteins:
- Porphyrin-containing compound metabolism; protoporphyrin-IX biosynthesis; coproporphyrinogen-III from 5-aminolevulinate (514)
- Porphyrin-containing compound metabolism; chlorophyll biosynthesis (2)

Swiss-Prot proteins (514 in 512 organisms):
- Acidiphilium cryptum (strain JF-5): hemE (A5G1D5)
- Acidothermus cellulolyticus (strain ATCC 43068 / DSM 8971 / 11B): hemE (A0LUP4)
- Acidovorax ebreus (strain TPSY) (Diaphorobacter sp. (strain TPSY)): hemE (B9MGH2)
- Acidovorax sp. (strain JS42): hemE (A1WCJ3)
- Acinetobacter baumannii (strain AB0057): hemE (B7I451)
- Acinetobacter baumannii (strain AB307-0294): hemE (B7GZK6)
- Acinetobacter baumannii (strain ACICU): hemE (B2HVF8)
- Acinetobacter baumannii (strain ATCC 17978 / DSM 105126 / CIP 53.77 / LMG 1025 / NCDC KC755 / 5377): hemE (A3M795)
- Acinetobacter baumannii (strain AYE): hemE (B0VBT2)
- Acinetobacter baumannii (strain SDF): hemE (B0VUQ9)
- Acinetobacter baylyi (strain ATCC 33305 / BD413 / ADP1): hemE (Q6F9M1)
- Actinobacillus pleuropneumoniae serotype 3 (strain JL03): hemE (B0BS17)
- Actinobacillus pleuropneumoniae serotype 5b (strain L20): hemE (A3MYI4)
- Actinobacillus pleuropneumoniae serotype 7 (strain AP76): hemE (B3GZV2)
- Actinobacillus succinogenes (strain ATCC 55618 / DSM 22257 / CCUG 43843 / 130Z): hemE (A6VQT2)
- Aeromonas salmonicida (strain A449): hemE (A4SJ51)
- Agrobacterium fabrum (strain C58 / ATCC 33970) (Agrobacterium tumefaciens (strain C58)): hemE (Q8UBL6)
- Albidiferax ferrireducens (strain ATCC BAA-621 / DSM 15236 / T118) (Rhodoferax ferrireducens): hemE (Q220I2)
- Alcanivorax borkumensis (strain ATCC 700651 / DSM 11573 / NCIMB 13689 / SK2): hemE (Q0VMC3)
- Aliarcobacter butzleri (strain RM4018) (Arcobacter butzleri): hemE (A8EVQ3)
- Aliivibrio fischeri (strain ATCC 700601 / ES114) (Vibrio fischeri): hemE (Q5E249)
- Aliivibrio fischeri (strain MJ11) (Vibrio fischeri): hemE (B5FC78)
- Aliivibrio salmonicida (strain LFI1238) (Vibrio salmonicida (strain LFI1238)): hemE (B6ENB7)
- Alkalilimnicola ehrlichii (strain ATCC BAA-1101 / DSM 17681 / MLHE-1): hemE (Q0A4Y2)
- Anaeromyxobacter dehalogenans (strain 2CP-C): hemE (Q2IPY2)
- Anaeromyxobacter sp. (strain Fw109-5): hemE (A7H9E0)
- Aquifex aeolicus (strain VF5): hemE (O66667)
- Arabidopsis thaliana (Mouse-ear cress): HEME1 (Q93ZB6), HEME2 (O22886)
- Aromatoleum aromaticum (strain DSM 19018 / LMG 30748 / EbN1) (Azoarcus sp. (strain EbN1)): hemE (Q5P4Q4)
- Arthrobacter sp. (strain FB24): hemE (A0JYN1)
- Azoarcus olearius: hemE (A1KCN9)
- Azotobacter vinelandii (strain DJ / ATCC BAA-1303): hemE (C1DHQ1)
- Bacillus anthracis: hemE (Q81U23)
- Bacillus cereus (strain AH187): hemE (B7HZJ8)
- Bacillus cereus (strain AH820): hemE (B7JDM6)
- Bacillus cereus (strain ATCC 10987 / NRS 248): hemE (Q73C99)
- Bacillus cereus (strain ATCC 14579 / DSM 31 / CCUG 7414 / JCM 2152 / NBRC 15305 / NCIMB 9373 / NCTC 2599 / NRRL B-3711): hemE (Q81GW6)
- Bacillus cereus (strain B4264): hemE (B7HGF9)
- Bacillus cereus (strain G9842): hemE (B7IKE2)
- Bacillus cereus (strain ZK / E33L): hemE (Q63ES5)
- Bacillus cytotoxicus (strain DSM 22905 / CIP 110041 / 391-98 / NVH 391-98): hemE (A7GM02)
- Bacillus mycoides (strain KBAB4) (Bacillus weihenstephanensis): hemE (A9VI98)
- Bacillus pumilus (strain SAFR-032): hemE (A8FBM5)
- Bacillus subtilis (strain 168): hemE (P32395)
- Bacillus thuringiensis (strain Al Hakam): hemE (A0RAS3)
- Bacillus thuringiensis subsp. konkukian (strain 97-27): hemE (Q6HM98)
- Bacillus velezensis (strain DSM 23117 / BGSC 10A6 / LMG 26770 / FZB42) (Bacillus amyloliquefaciens subsp. plantarum): hemE (A7Z323)
- Bordetella bronchiseptica (strain ATCC BAA-588 / NCTC 13252 / RB50) (Alcaligenes bronchisepticus): hemE (Q7WEN2)
- Bordetella parapertussis (strain 12822 / ATCC BAA-587 / NCTC 13253): hemE (Q7W3B3)
- Bordetella pertussis (strain Tohama I / ATCC BAA-589 / NCTC 13251): hemE (Q7VU41)
- Bordetella petrii (strain ATCC BAA-461 / DSM 12804 / CCUG 43448 / CIP 107267 / Se-1111R): hemE (A9HY51)
- Bradyrhizobium diazoefficiens (strain JCM 10833 / BCRC 13528 / IAM 13628 / NBRC 14792 / USDA 110): hemE (Q89SK1)
- Bradyrhizobium sp. (strain BTAi1 / ATCC BAA-1182): hemE (A5EDY0)
- Bradyrhizobium sp. (strain ORS 278): hemE (A4YPC0)
- Brucella abortus (strain 2308): hemE (Q2YR07)
- Brucella abortus (strain S19): hemE (B2S965)
- Brucella abortus biovar 1 (strain 9-941): hemE (Q57AJ2)
- Brucella anthropi (strain ATCC 49188 / DSM 6882 / CCUG 24695 / JCM 21032 / LMG 3331 / NBRC 15819 / NCTC 12168 / Alc 37) (Ochrobactrum anthropi): hemE (A6WX72)
- Brucella canis (strain ATCC 23365 / NCTC 10854 / RM-666): hemE (A9M9E9)
- Brucella melitensis biotype 1 (strain ATCC 23456 / CCUG 17765 / NCTC 10094 / 16M): hemE (Q8YJT1)
- Brucella melitensis biotype 2 (strain ATCC 23457): hemE (C0RFV3)
- Brucella ovis (strain ATCC 25840 / 63/290 / NCTC 10512): hemE (A5VT24)
- Brucella suis (strain ATCC 23445 / NCTC 10510): hemE (B0CJG6)
- Brucella suis biovar 1 (strain 1330): hemE (Q8FY24)
- Burkholderia cenocepacia (strain ATCC BAA-245 / DSM 16553 / LMG 16656 / NCTC 13227 / J2315 / CF5610) (Burkholderia cepacia (strain J2315)): hemE (B4EEZ3)
- Burkholderia mallei (strain NCTC 10229): hemE (A2S6J1)
- Burkholderia mallei (strain NCTC 10247): hemE (A3MQK6)
- Burkholderia mallei (strain SAVP1): hemE (A1V8S5)
- Burkholderia pseudomallei (strain 1106a): hemE (A3P0Y4)
- Burkholderia pseudomallei (strain 668): hemE (A3NF35)
- Burkholderia pseudomallei (strain K96243): hemE (Q63PI5)
- Burkholderia thailandensis (strain ATCC 700388 / DSM 13276 / CCUG 48851 / CIP 106301 / E264): hemE (Q2STF3)
- Burkholderia vietnamiensis (strain G4 / LMG 22486) (Burkholderia cepacia (strain R1808)): hemE (A4JA40)
- Campylobacter concisus (strain 13826): hemE (A7ZEJ7)
- Campylobacter curvus (strain 525.92): hemE (A7GZU8)
- Campylobacter fetus subsp. fetus (strain 82-40): hemE (A0RQV9)
- Campylobacter hominis (strain ATCC BAA-381 / DSM 21671 / CCUG 45161 / LMG 19568 / NCTC 13146 / CH001A): hemE (A7I2S8)
- Campylobacter jejuni (strain RM1221): hemE (Q5HTL9)
- Campylobacter jejuni subsp. doylei (strain ATCC BAA-1458 / RM4099 / 269.97): hemE (A7H2D8)
- Campylobacter jejuni subsp. jejuni serotype O:2 (strain ATCC 700819 / NCTC 11168): hemE (Q9PN54)
- Campylobacter jejuni subsp. jejuni serotype O:23/36 (strain 81-176): hemE (A1W0M7)
- Campylobacter jejuni subsp. jejuni serotype O:6 (strain 81116 / NCTC 11828): hemE (A8FMU8)
- Campylobacter lari (strain RM2100 / D67 / ATCC BAA-1060): hemE (B9KFM9)
- Carboxydothermus hydrogenoformans (strain ATCC BAA-161 / DSM 6008 / Z-2901): hemE (Q3AEU3)
- Caulobacter vibrioides (strain ATCC 19089 / CIP 103742 / CB 15) (Caulobacter crescentus): hemE (P0CAX3)
- Caulobacter vibrioides (strain NA1000 / CB15N) (Caulobacter crescentus): hemE (B8GW41)
- Cellvibrio japonicus (strain Ueda107) (Pseudomonas fluorescens subsp. cellulosa): hemE (B3PDU1)
- Cereibacter sphaeroides (strain ATCC 17023 / DSM 158 / JCM 6121 / CCUG 31486 / LMG 2827 / NBRC 12203 / NCIMB 8253 / ATH 2.4.1.) (Rhodobacter sphaeroides): hemE (P32920)
- Cereibacter sphaeroides (strain ATCC 17025 / ATH 2.4.3) (Rhodobacter sphaeroides): hemE (A4WPZ2)
- Cereibacter sphaeroides (strain ATCC 17029 / ATH 2.4.9) (Rhodobacter sphaeroides): hemE (A3PM71)
- Cereibacter sphaeroides (strain KD131 / KCTC 12085) (Rhodobacter sphaeroides): hemE (B9KLM3)
- Chelativorans sp. (strain BNC1): hemE (Q11CM8)
- Chlamydia abortus (strain DSM 27085 / S26/3) (Chlamydophila abortus): hemE (Q5L510)
- Chlamydia caviae (strain ATCC VR-813 / DSM 19441 / 03DC25 / GPIC) (Chlamydophila caviae): hemE (Q821R0)
- Chlamydia muridarum (strain MoPn / Nigg): hemE (Q9PLH7)
- Chlamydia pneumoniae (Chlamydophila pneumoniae): hemE (Q9Z716)
- Chlamydia trachomatis serovar A (strain ATCC VR-571B / DSM 19440 / HAR-13): hemE (Q3KKU6)
- Chlamydia trachomatis serovar D (strain ATCC VR-885 / DSM 19411 / UW-3/Cx): hemE (O84752)
- Chlamydia trachomatis serovar L2 (strain ATCC VR-902B / DSM 19102 / 434/Bu): hemE (B0B8X3)
- Chlamydia trachomatis serovar L2b (strain UCH-1/proctitis): hemE (B0BAK2)
- Chlorobaculum parvum (strain DSM 263 / NCIMB 8327) (Chlorobium vibrioforme subsp. thiosulfatophilum): hemE (B3QL69)
- Chlorobaculum tepidum (strain ATCC 49652 / DSM 12025 / NBRC 103806 / TLS) (Chlorobium tepidum): hemE (Q8KAW2)
- Chlorobium chlorochromatii (strain CaD3): hemE (Q3AUB7)
- Chlorobium limicola (strain DSM 245 / NBRC 103803 / 6330): hemE (B3EHV5)
- Chlorobium luteolum (strain DSM 273 / BCRC 81028 / 2530) (Pelodictyon luteolum): hemE (Q3B1E7)
- Chlorobium phaeobacteroides (strain BS1): hemE (B3EL29)
- Chlorobium phaeobacteroides (strain DSM 266 / SMG 266 / 2430): hemE (A1BCW4)
- Chlorobium phaeovibrioides (strain DSM 265 / 1930) (Prosthecochloris vibrioformis (strain DSM 265)): hemE (A4SGN6)
- Chloroflexus aggregans (strain MD-66 / DSM 9485): hemE (B8G821)
- Chloroflexus aurantiacus (strain ATCC 29364 / DSM 637 / Y-400-fl): hemE (B9LKR9)
- Chloroflexus aurantiacus (strain ATCC 29366 / DSM 635 / J-10-fl): hemE (A9WIS6)
- Chloroherpeton thalassium (strain ATCC 35110 / GB-78): hemE (B3QXB5)
- Christiangramia forsetii (strain DSM 17595 / CGMCC 1.15422 / KT0803) (Gramella forsetii): hemE (A0M6C4)
- Chromobacterium violaceum (strain ATCC 12472 / DSM 30191 / JCM 1249 / CCUG 213 / NBRC 12614 / NCIMB 9131 / NCTC 9757 / MK): hemE (Q7NZ00)
- Chromohalobacter israelensis (strain ATCC BAA-138 / DSM 3043 / CIP 106854 / NCIMB 13768 / 1H11) (Chromohalobacter salexigens): hemE (Q1R1C8)
- Citrifermentans bemidjiense (strain ATCC BAA-1014 / DSM 16622 / JCM 12645 / Bem) (Geobacter bemidjiensis): hemE (B5E7R1)
- Citrobacter koseri (strain ATCC BAA-895 / CDC 4225-83 / SGSC4696): hemE (A8AKS6)
- Colwellia psychrerythraea (strain 34H / ATCC BAA-681) (Vibrio psychroerythus): hemE (Q489Q8)
- Corynebacterium diphtheriae (strain ATCC 700971 / NCTC 13129 / Biotype gravis): hemE (Q6NJJ4)
- Corynebacterium efficiens (strain DSM 44549 / YS-314 / AJ 12310 / JCM 11189 / NBRC 100395): hemE (Q8FSD6)
- Corynebacterium glutamicum (strain ATCC 13032 / DSM 20300 / JCM 1318 / BCRC 11384 / CCUG 27702 / LMG 3730 / NBRC 12168 / NCIMB 10025 / NRRL B-2784 / 534): hemE (Q8NT75)
- Corynebacterium glutamicum (strain R): hemE (A4QB76)
- Coxiella burnetii (strain CbuG_Q212) (Coxiella burnetii (strain Q212)): hemE (B6J229)
- Coxiella burnetii (strain CbuK_Q154) (Coxiella burnetii (strain Q154)): hemE (B6J5G8)
- Coxiella burnetii (strain Dugway 5J108-111): hemE (A9KCZ5)
- Coxiella burnetii (strain RSA 331 / Henzerling II): hemE (A9NB09)
- Coxiella burnetii (strain RSA 493 / Nine Mile phase I): hemE (Q83EP0)
- Crocosphaera subtropica (strain ATCC 51142 / BH68) (Cyanothece sp. (strain ATCC 51142)): hemE (B1WVY1)
- Cronobacter sakazakii (strain ATCC BAA-894) (Enterobacter sakazakii): hemE (A7MJ78)
- Cupriavidus metallidurans (strain ATCC 43123 / DSM 2839 / NBRC 102507 / CH34) (Ralstonia metallidurans): hemE (Q1LHL3)
- Cupriavidus necator (strain ATCC 17699 / DSM 428 / KCTC 22496 / NCIMB 10442 / H16 / Stanier 337) (Ralstonia eutropha): hemE (Q0K5N1)
- Cupriavidus pinatubonensis (strain JMP 134 / LMG 1197) (Cupriavidus necator (strain JMP 134)): hemE (Q46VY4)
- Cytophaga hutchinsonii (strain ATCC 33406 / DSM 1761 / CIP 103989 / NBRC 15051 / NCIMB 9469 / D465): hemE (Q11X05)
- Danio rerio (Zebrafish) (Brachydanio rerio): urod (Q9PTS2)
- Dechloromonas aromatica (strain RCB): hemE (Q47K40)
- Deinococcus radiodurans (strain ATCC 13939 / DSM 20539 / JCM 16871 / CCUG 27074 / LMG 4051 / NBRC 15346 / NCIMB 9279 / VKM B-1422 / R1): hemE (Q9RV96)
- Delftia acidovorans (strain DSM 14801 / SPH-1): hemE (A9BPZ7)
- Desulfotalea psychrophila (strain LSv54 / DSM 12343): hemE (Q6ANR5)
- Dichelobacter nodosus (strain VCS1703A): hemE (A5EX29)
- Dictyostelium discoideum (Social amoeba): hemE (Q54DF9)
- Dinoroseobacter shibae (strain DSM 16493 / NCIMB 14021 / DFL 12): hemE (A8LIJ7)
- Drosophila melanogaster (Fruit fly): Urod (Q9V595)
- Drosophila virilis (Fruit fly): Urod (O18601)
- Ectopseudomonas mendocina (strain ymp) (Pseudomonas mendocina): hemE (A4XPQ6)
- Edwardsiella ictaluri (strain 93-146): hemE (C5BHE8)
- Ehrlichia sennetsu (strain ATCC VR-367 / Miyayama) (Neorickettsia sennetsu): hemE (Q2GCG4)
- Enterobacter sp. (strain 638): hemE (A4W5C0)
- Erwinia tasmaniensis (strain DSM 17950 / CFBP 7177 / CIP 109463 / NCPPB 4357 / Et1/99): hemE (B2VG77)
- Erythrobacter litoralis (strain HTCC2594): hemE (Q2N6J8)
- Escherichia coli (strain 55989 / EAEC): hemE (B7LA91)
- Escherichia coli (strain ATCC 8739 / DSM 1576 / NBRC 3972 / NCIMB 8545 / WDCM 00012 / Crooks): hemE (B1IUQ0)
- Escherichia coli (strain K12 / DH10B): hemE (B1XC00)
- Escherichia coli (strain K12 / MC4100 / BW2952): hemE (C5A0T8)
- Escherichia coli (strain K12): hemE (P29680)
- Escherichia coli (strain SE11): hemE (B6I5K8)
- Escherichia coli (strain SMS-3-5 / SECEC): hemE (B1LNU9)
- Escherichia coli (strain UTI89 / UPEC): hemE (Q1R5W3)
- Escherichia coli O127:H6 (strain E2348/69 / EPEC): hemE (B7UPF2)
- Escherichia coli O139:H28 (strain E24377A / ETEC): hemE (A7ZUL3)
- Escherichia coli O157:H7: hemE (Q8X6X5)
- Escherichia coli O157:H7 (strain EC4115 / EHEC): hemE (B5Z093)
- Escherichia coli O17:K52:H18 (strain UMN026 / ExPEC): hemE (B7NFT8)
- Escherichia coli O1:K1 / APEC: hemE (A1AIG8)
- Escherichia coli O45:K1 (strain S88 / ExPEC): hemE (B7MIY3)
- Escherichia coli O6:H1 (strain CFT073 / ATCC 700928 / UPEC): hemE (Q8FB74)
- Escherichia coli O6:K15:H31 (strain 536 / UPEC): hemE (Q0TA68)
- Escherichia coli O7:K1 (strain IAI39 / ExPEC): hemE (B7NRT0)
- Escherichia coli O8 (strain IAI1): hemE (B7M7Q6)
- Escherichia coli O81 (strain ED1a): hemE (B7N2J9)
- Escherichia coli O9:H4 (strain HS): hemE (A8A797)
- Escherichia fergusonii (strain ATCC 35469 / DSM 13698 / CCUG 18766 / IAM 14443 / JCM 21226 / LMG 7866 / NBRC 102419 / NCTC 12128 / CDC 0568-73): hemE (B7LUK5)
- Flavobacterium johnsoniae (strain ATCC 17061 / DSM 2064 / JCM 8514 / BCRC 14874 / CCUG 350202 / NBRC 14942 / NCIMB 11054 / UW101) (Cytophaga johnsonae): hemE (A5FLE7)
- Flavobacterium psychrophilum (strain ATCC 49511 / DSM 21280 / CIP 103535 / JIP02/86): hemE (A6GVN8)
- Francisella philomiragia subsp. philomiragia (strain ATCC 25017 / CCUG 19701 / FSC 153 / O#319-036): hemE (B0TWR0)
- Francisella tularensis subsp. holarctica (strain FTNF002-00 / FTA): hemE (A7NEJ1)
- Francisella tularensis subsp. holarctica (strain LVS): hemE (Q2A1G5)
- Francisella tularensis subsp. holarctica (strain OSU18): hemE (Q0BK67)
- Francisella tularensis subsp. mediasiatica (strain FSC147): hemE (B2SEW4)
- Francisella tularensis subsp. novicida (strain ATCC 15482 / CCUG 33449 / U112): hemE (A0Q8F6)
- Francisella tularensis subsp. tularensis (strain FSC 198): hemE (Q14K23)
- Francisella tularensis subsp. tularensis (strain SCHU S4 / Schu 4): hemE (Q5NIM0)
- Francisella tularensis subsp. tularensis (strain WY96-3418): hemE (A4IW07)
- Frankia casuarinae (strain DSM 45818 / CECT 9043 / HFP020203 / CcI3): hemE (Q2JDD1)
- Geobacillus kaustophilus (strain HTA426): hemE (Q5L284)
- Geobacillus sp. (strain WCH70): hemE (C5D6M5)
- Geobacillus thermodenitrificans (strain NG80-2): hemE (A4IKU7)
- Geobacter metallireducens (strain ATCC 53774 / DSM 7210 / GS-15): hemE (Q39ZQ8)
- Geobacter sp. (strain M21): hemE (C6E7R9)
- Geobacter sulfurreducens (strain ATCC 51573 / DSM 12127 / PCA): hemE (Q746R5)
- Geotalea daltonii (strain DSM 22248 / JCM 15807 / FRC-32) (Geobacter daltonii): hemE (B9M7T4)
- Geotalea uraniireducens (strain Rf4) (Geobacter uraniireducens): hemE (A5GDW7)
- Gloeobacter violaceus (strain ATCC 29082 / PCC 7421): hemE (Q7NEK2)
- Gloeothece citriformis (strain PCC 7424) (Cyanothece sp. (strain PCC 7424)): hemE (B7KKW4)
- Gluconacetobacter diazotrophicus (strain ATCC 49037 / DSM 5601 / CCUG 37298 / CIP 103539 / LMG 7603 / PAl5): hemE (A9HDX7)
- Gluconobacter oxydans (strain 621H) (Gluconobacter suboxydans): hemE (Q5FS38)
- Granulibacter bethesdensis (strain ATCC BAA-1260 / CGDNIH1): hemE (Q0BWA2)
- Hahella chejuensis (strain KCTC 2396): hemE (Q2S9R0)
- Halalkalibacterium halodurans (strain ATCC BAA-125 / DSM 18197 / FERM 7344 / JCM 9153 / C-125) (Bacillus halodurans): hemE (Q9KDL0)
- Halorhodospira halophila (strain DSM 244 / SL1) (Ectothiorhodospira halophila (strain DSM 244 / SL1)): hemE (A1WVX2)
- Hamiltonella defensa subsp. Acyrthosiphon pisum (strain 5AT): hemE (C4K8F9)
- Helicobacter acinonychis (strain Sheeba): hemE (Q17W45)
- Helicobacter hepaticus (strain ATCC 51449 / 3B1): hemE (Q7VF06)
- Helicobacter pylori (strain ATCC 700392 / 26695) (Campylobacter pylori): hemE (O25325)
- Helicobacter pylori (strain DSM 105292 / G27): hemE (B5Z6X6)
- Helicobacter pylori (strain HPAG1): hemE (Q1CTS0)
- Helicobacter pylori (strain J99 / ATCC 700824) (Campylobacter pylori J99): hemE (Q9ZLM8)
- Helicobacter pylori (strain P12): hemE (B6JLI7)
- Helicobacter pylori (strain Shi470): hemE (B2UTM1)
- Herminiimonas arsenicoxydans: hemE (A4GAF0)
- Histophilus somni (strain 129Pt) (Haemophilus somnus): hemE (Q0I5E2)
- Histophilus somni (strain 2336) (Haemophilus somnus): hemE (B0US07)
- Homo sapiens (Human): UROD (P06132)
- Hordeum vulgare (Barley): DCUP (Q42855)
- Hydrogenobaculum sp. (strain Y04AAS1): hemE (B4U9S4)
- Hydrogenovibrio crunogenus (strain DSM 25203 / XCL-2) (Thiomicrospira crunogena): hemE (Q31JF4)
- Hyphomonas neptunium (strain ATCC 15444): hemE (Q0BWA4)
- Idiomarina loihiensis (strain ATCC BAA-735 / DSM 15497 / L2-TR): hemE (Q5QVW3)
- Jannaschia sp. (strain CCS1): hemE (Q28KJ9)
- Janthinobacterium sp. (strain Marseille) (Minibacterium massiliensis): hemE (A6T450)
- Klebsiella pneumoniae subsp. pneumoniae (strain ATCC 700721 / MGH 78578): hemE (A6TGQ4)
- Klebsiella variicola (strain 342) (Klebsiella pneumoniae): hemE (B5XYE1)
- Koribacter versatilis (strain Ellin345): hemE (Q1ITV2)
- Legionella pneumophila (strain Corby): hemE (A5IDL1)
- Legionella pneumophila (strain Lens): hemE (Q5WV12)
- Legionella pneumophila (strain Paris): hemE (Q5X3M4)
- Legionella pneumophila subsp. pneumophila (strain Philadelphia 1 / ATCC 33152 / DSM 7513): hemE (Q5ZTY0)
- Leifsonia xyli subsp. xyli (strain CTCB07): hemE (Q6AHF5)
- Listeria innocua serovar 6a (strain ATCC BAA-680 / CLIP 11262): hemE (Q929G1)
- Listeria monocytogenes serotype 4a (strain HCC23): hemE (B8DF98)
- Listeria monocytogenes serotype 4b (strain CLIP80459): hemE (C1KXG7)
- Listeria monocytogenes serotype 4b (strain F2365): hemE (Q71XF3)
- Listeria monocytogenes serovar 1/2a (strain ATCC BAA-679 / EGD-e): hemE (Q8Y564)
- Listeria welshimeri serovar 6b (strain ATCC 35897 / DSM 20650 / CCUG 15529 / CIP 8149 / NCTC 11857 / SLCC 5334 / V8): hemE (A0AKW5)
- Magnetococcus marinus (strain ATCC BAA-1437 / JCM 17883 / MC-1): hemE (A0L3L1)
- Mannheimia succiniciproducens (strain KCTC 0769BP / MBEL55E): hemE (Q65W70)
- Maricaulis maris (strain MCS10) (Caulobacter maris): hemE (Q0AKD9)
- Marinobacter nauticus (strain ATCC 700491 / DSM 11845 / VT8) (Marinobacter aquaeolei): hemE (A1TYW3)
- Mesorhizobium japonicum (strain LMG 29417 / CECT 9101 / MAFF 303099) (Mesorhizobium loti (strain MAFF 303099)): hemE (Q98DY6)
- Methylibium petroleiphilum (strain ATCC BAA-1232 / LMG 22953 / PM1): hemE (A2SC07)
- Methylobacillus flagellatus (strain ATCC 51484 / DSM 6875 / VKM B-1610 / KT): hemE (Q1GXV8)
- Methylococcus capsulatus (strain ATCC 33009 / NCIMB 11132 / Bath): hemE (Q60BY1)
- Microcystis aeruginosa (strain NIES-843 / IAM M-2473): hemE (B0JL12)
- Mus musculus (Mouse): Urod (P70697)
- Mycobacterium avium (strain 104): hemE (A0QIL2)
- Mycobacterium bovis (strain ATCC BAA-935 / AF2122/97): hemE (Q7TY47)
